Pathway: AMP biosynthesis via salvage pathway
Organism: Phytoplasma australiense

Class: Purine metabolism

Sub-pathway: AMP from ADP
Step 1 of 1: Adenylate kinase, gene adk (PA0566), UniProt B1VAC7, EC 2.7.4.3
  AMP + ATP = 2 ADP [RHEA:12973]
  Location: Cytoplasm
  Function: Catalyzes the reversible transfer of the terminal phosphate group between ATP and AMP. Plays an important role in cellular energy homeostasis and in adenine nucleotide metabolism.
  Evidence for the pathway: by sequence model
